Relations of Homo sapiens PTPRJ in PhosphoSitePlus, through Pathway Commons

PTPRJ has its phosphorylation controlled by FYN [PMID 22898603, 24583284, 25159151]; SRC [PMID 22898603, 24583284, 25159151].